Irf9: innate immunity interactions
Curated in InnateDB. Organism: Mus musculus.

Complex of 4 interactors (physical association). chromatin immunoprecipitation assay, fibroblast, embryonic fibroblast cell line, PMID 24413774
Complex of 4 interactors (physical association; Cxcl10 dna). electrophoretic mobility supershift assay, peritoneal macrophage, PMID 11310846; chromatin immunoprecipitation assay, fibroblast, embryonic fibroblast cell line, PMID 24413774
Complex of 4 interactors (physical association; Ifit1 dna). chromatin immunoprecipitation assay, fibroblast, embryonic fibroblast cell line, PMID 24413774
Complex of 4 interactors (physical association; Igtp dna). chromatin immunoprecipitation assay, fibroblast, embryonic fibroblast cell line, PMID 24413774
Complex of 4 interactors (physical association; Irf1 dna). chromatin immunoprecipitation assay, fibroblast, embryonic fibroblast cell line, PMID 24413774
Complex of 4 interactors (physical association; Irf9 dna, Adar dna). electrophoretic mobility supershift assay, embryonic fibroblast cell line, PMID 17332413
Complex of 4 interactors (physical association; Irf9 dna, Cxcl10 dna). electrophoretic mobility supershift assay, peritoneal macrophage, PMID 11310846; chromatin immunoprecipitation assay, fibroblast, embryonic fibroblast cell line, PMID 24413774
Complex of 4 interactors (physical association; Socs1 dna). chromatin immunoprecipitation assay, fibroblast, embryonic fibroblast cell line, PMID 24413774
Ifnar2 interacts with Irf9 (physical association). anti bait coimmunoprecipitation, fibroblast, embryonic fibroblast cell line, PMID 17923090; affinity chromatography technology, PMID 17923090
Irf9 interacts with Irf1 (physical association; Irf9 dna). electrophoretic mobility supershift assay, macrophage, ascites, PMID 8990168
Irf9 interacts with Pdcd1 (physical association). chromatin immunoprecipitation assay, T cell, spleen, PMID 21263073
Max interacts with Irf9 (physical association; Irf9 dna). electrophoretic mobility supershift assay, fibroblast, connective tissue, PMID 9207073
Myc interacts with Irf9 (physical association; Irf9 dna). electrophoretic mobility supershift assay, fibroblast, connective tissue, PMID 9207073
Stat4 interacts with Irf9 (transcriptional regulation; Irf9 dna). chromatin immunoprecipitation array, CD4-positive helper T cell, PMID 19710469